Organism: Vibrio cholerae serotype O1 (strain M66-2)

Member: tRNA-cytidine(32) 2-sulfurtransferase, gene ttcA (VCM66_1388), UniProt C3LMC8, EC 2.8.1.-
  cytidine(32) in tRNA + S-sulfanyl-L-cysteinyl-[cysteine desulfurase] + AH2 + ATP => 2-thiocytidine(32) in tRNA + L-cysteinyl-[cysteine desulfurase] + A + AMP + diphosphate + H(+) [RHEA:57048]
  Cofactors: Mg(2+), [4Fe-4S] cluster
  Location: Cytoplasm
  Function: Catalyzes the ATP-dependent 2-thiolation of cytidine in position 32 of tRNA, to form 2-thiocytidine (s(2)C32). The sulfur atoms are provided by the cysteine/cysteine desulfurase (IscS) system.
  Evidence for the pathway: by sequence model

Pathway: tRNA modification in Vibrio cholerae serotype O1 (strain M66-2).
